Blisibimod (USAN/INN)
KEGG drug D10311

Properties:
Formula: C2836H4376N756O858S26
Exact mass: 63583.4769
Mol weight: 63623.38
Type: Peptide
Sequence: GCKWDLLIKQ WVCDPLGSGS ATGGSGSTAS SGSGSATHML PGCKWDLLIK QWVCDPLGGG GGVDKTHTCP PCPAPELLGG PSVFLFPPKP KDTLMISRTP EVTCVVVDVS HEDPEVKFNW YVDGVEVHNA KTKPREEQYN STYRVVSVLT VLHQDWLNGK EYKCKVSNKA LPAPIEKTIS KAKGQPREPQ VYTLPPSRDE LTKNQVSLTC LVKGFYPSDI AVEWESNGQP ENNYKTTPPV LDSDGSFFLY SKLTVDKSRW QQGNVFSCSV MHEALHNHYT QKSLSLSPGK (Disulfide bridge: 2-13, 2'-13', 43-54, 43'-54', 69-69', 72-72', 104-164, 104'-164', 210-268, 210'-268')

Efficacy:
Immunosuppressant

Comment:
Autoimmune diseases

Cross-references:
CAS: 1236126-45-6
PubChem: 163312341
